FOXD2-AS1 (Homo sapiens): relations recorded in Comparative Toxicogenomics Database

FOXD2-AS1 is affected by benzo[a]pyrene [PMID 27901495]; leflunomide [PMID 28988120]; p-chloromercuribenzoic acid [PMID 27188386]; propofol [PMID 35238236]; valproic acid [PMID 29154799].